AKAP1 (A kinase (PRKA) anchor protein 1)
Signalling relations curated in SPIKE. Organism: Homo sapiens.

Upstream: MYC activates (+) AKAP1 by transcription regulation. MYC putative target genes [Zeller 2006, PMID 17093053]
Upstream: ATR regulates (effect not stated) AKAP1 by phosphorylation. Stokes et al (Comb Lab) [Stokes 2007, PMID 18077418]
Interacts with: PRKAR2A [PMID 12634056, 16642035]; PRKAR1A (Y2H) [PMID 9065479, 10764601]; AMY1C (Y2H) [PMID 12223483]